The JAK-STAT signaling pathway by LNK in hormone receptor-positive breast cancer and non-tumor cells
Modulation of JAK-STAT Signaling by LNK: A Forgotten Oncogenic Pathway in Hormone Receptor-Positive Breast Cancer. José A. López-Mejía, et al. Int J Mol Sci. 2023 Oct;24(19):14777. PMC10573125, F1

Regulation of the JAK-STAT signaling pathway by LNK in hormone receptor-positive breast cancer and non-tumor cells. Expression of IL-6R/gp130 and PRLR in non-tumor breast cells is closely associated with mammary gland development, whereas it is associated with cancer maintenance and initiation in hormone receptor-positive tumor cells. (1) Binding of IL-6 and PRL to their receptors induces activation of receptor-attached JAK2 kinases. (2) Active JAK2 phosphorylates STAT3 and STAT5 transcription factors. (3) STAT3 and STAT5 homodimers translocate into the nucleus and induce transcription of a number of genes that stimulate proliferation, differentiation, and survival of mammary cells. (4) STAT3 and STAT5 also stimulate the expression of LNK. (5) LNK localizes to the inner side of the cell membrane via interaction of the PH domain with membrane phosphatidylinositol lipids. This allows binding of the SH2 domain to JAK2, inhibiting the cascade. In tumor cells, constitutive activation of the IL6-IL-6R/JAK2-STAT3 and PRL-PRLR/JAK2-STAT5 loops may be associated with dysfunction of LNK. Three potential mechanisms have been proposed: (6) a reduction in LNK expression; (7) a blockage of LNK activity by binding with the inhibitor molecule 14-3-3; and (8) the presence of the SH2B3 missense variant rs3184504 (yellow star), which may be unable to interact with the cell membrane. As a result, increased proliferation, survival, migration, invasion capacity, and resistance to endocrine treatment have been reported. IL-6: interleukin-6; IL-6R/gp130: interleukin-6 receptor/glycoprotein 130; PRL: prolactin; PRLR: prolactin receptor; JAK2: Janus kinase 2; STAT3: signal transducer and activator of transcription 3; STAT5 signal transducer and activator of transcription 5; LNK: lymphocyte adaptor protein; PH: pleckstrin homology domain; SH2: Src homology 2 domain; DD: dimerization domain; pS13: phosphoserine 13; pS129: phosphoserine 129. Figure created with BioRender.com.

Possible Homo sapiens genes, matched automatically to the figure's text: IL6R, JAK2, STAT3, PRLR, PRL, CCND1, MMP1, PIM1
